MNXR114635: 2-methylpropane-1,2-diol:NAD+ 1-oxidoreductase

Reaction: NADH + 2-hydroxy-2-methylpropanal + H(+) = 2-methylpropane-1,2-diol + NAD(+)
Mass and charge balanced.
Compounds:
- NADH (MNXM10; chebi:57945), C21H27N7O14P2, charge -2, SMILES NC(=O)C1=CN([C@@H]2O[C@H](COP(=O)([O-])OP(=O)([O-])OC[C@H]3O[C@@H](N4C=NC5=C4N=CN=C5N)[C@H](O)[C@@H]3O)[C@@H](O)[C@H]2O)C=CC1
- 2-hydroxy-2-methylpropanal (MNXM162450; chebi:131846), C4H8O2, charge 0, SMILES CC(C)(O)C=O
- H(+) (MNXM1; mnx:PROTON), H, charge 1, SMILES [H+]
- 2-methylpropane-1,2-diol (MNXM162422; chebi:131845), C4H10O2, charge 0, SMILES CC(C)(O)CO
- NAD(+) (MNXM8; chebi:57540), C21H26N7O14P2, charge -1, SMILES NC(=O)C1=CC=C[N+]([C@@H]2O[C@H](COP(=O)([O-])OP(=O)([O-])OC[C@H]3O[C@@H](N4C=NC5=C4N=CN=C5N)[C@H](O)[C@@H]3O)[C@@H](O)[C@H]2O)=C1
EC numbers: 1.1.1.400 (2-methyl-1,2-propanediol dehydrogenase)

The same reaction in each source database:
- KEGG R11338 (2-methylpropane-1,2-diol:NAD+ 1-oxidoreductase): 2-Methylpropane-1,2-diol + NAD+ <=> 2-Hydroxy-2-methylpropanal + NADH + H+
- MetaCyc RXN-17602: 2-methylpropane-1,2-diol + NAD+ => 2-hydroxy-2-methylpropanal + NADH + H+
- Rhea 23552: 2-methylpropane-1,2-diol + NAD(+) = 2-hydroxy-2-methylpropanal + NADH + H(+)
- ModelSEED rxn43568: NAD + 2-methyl-1,2-propanediol = NADH + H+ + 2-hydroxy-2-methylpropanal
